Benzo(a)pyrene (part 12 of 18)
Mus musculus, Comparative Toxicogenomics Database, MeSH D001564

- SOD1 protein promotes the reaction [Benzo(a)pyrene results in increased expression of CYP1A1 mRNA] (PMID 19666105)
- SOD1 protein promotes the reaction [Benzo(a)pyrene results in increased expression of CYP1A1 protein] (PMID 19666105)
- thymoquinone inhibits the reaction [Benzo(a)pyrene results in increased activity of CYP1A1 protein] (PMID 36193556)
- zinc chloride inhibits the reaction [1,10-phenanthroline inhibits the reaction [Benzo(a)pyrene results in increased expression of CYP1A1 protein]] (PMID 19896525)
- [Benzo(a)pyrene co-treated with sodium bichromate] results in decreased expression of CYP1A2 mRNA (PMID 22613061)
- Bucladesine affects the reaction [Benzo(a)pyrene results in increased expression of CYP1A2 mRNA] (PMID 1849469)
- Colforsin affects the reaction [Benzo(a)pyrene results in increased expression of CYP1A2 mRNA] (PMID 1849469)
- Curcumin inhibits the reaction [Benzo(a)pyrene results in increased activity of CYP1A2 protein] (PMID 18321868)
- Curcumin inhibits the reaction [Benzo(a)pyrene results in increased expression of CYP1A2 mRNA] (PMID 18321868)
- Curcumin inhibits the reaction [Benzo(a)pyrene results in increased expression of CYP1A2 protein] (PMID 18321868)
- Cycloheximide affects the reaction [Benzo(a)pyrene results in increased expression of CYP1A2 mRNA] (PMID 1849469)
- CYP1A2 protein affects the metabolism of Benzo(a)pyrene (PMID 16256281)
- [CYP1A2 protein co-treated with Trichloroepoxypropane] results in increased metabolism of Benzo(a)pyrene (PMID 8961944)
- EPHX1 protein promotes the reaction [CYP1A2 protein results in increased metabolism of Benzo(a)pyrene] (PMID 8961944)
- [fluoranthene co-treated with pyrene co-treated with benz(a)anthracene co-treated with chrysene co-treated with benzo(b)fluoranthene co-treated with benzo(k)fluoranthene co-treated with Benzo(a)pyrene] results in increased expression of CYP1A2 mRNA (PMID 7750161)
- Lipopolysaccharides inhibits the reaction [Benzo(a)pyrene results in increased expression of CYP1A2 mRNA] (PMID 22466549)
- [1-methylanthracene co-treated with fluoranthene co-treated with Benzo(a)pyrene] results in increased expression of CYP1B1 mRNA (PMID 29170806)
- [arsenite co-treated with Benzo(a)pyrene] results in increased expression of CYP1B1 mRNA (PMID 15894712)
- [Benzo(a)pyrene co-treated with benz(a)anthracene co-treated with benzo(b)fluoranthene co-treated with chrysene] results in increased expression of CYP1B1 mRNA (PMID 27858113)
- Benzo(a)pyrene inhibits the reaction [Dust results in increased expression of CYP1B1 protein] (PMID 17060372)
- Benzo(a)pyrene promotes the reaction [sodium bichromate results in increased expression of CYP1B1 mRNA] (PMID 22613061)
- Benzo(a)pyrene results in increased expression of and results in increased activity of CYP1B1 protein (PMID 11577022)
- [chromium hexavalent ion co-treated with Benzo(a)pyrene] affects the expression of CYP1B1 mRNA (PMID 25820237)
- CYP1B1 protein results in increased metabolism of Benzo(a)pyrene (PMID 32553695)
- CYP1B1 protein results in increased susceptibility to Benzo(a)pyrene (PMID 21252291)
- Dactinomycin inhibits the reaction [Benzo(a)pyrene results in increased expression of CYP1B1 mRNA] (PMID 11577022)
- Dust inhibits the reaction [Benzo(a)pyrene results in increased expression of CYP1B1 protein] (PMID 17060372)
- Ethanol inhibits the reaction [Benzo(a)pyrene results in increased expression of CYP1B1 mRNA] (PMID 22486318)
- galangin inhibits the reaction [Benzo(a)pyrene results in increased expression of CYP1B1 mRNA] (PMID 33663268)
- MAPK14 protein promotes the reaction [TNF protein promotes the reaction [Benzo(a)pyrene results in increased expression of CYP1B1 mRNA]] (PMID 25233930)
- [Resveratrol co-treated with Benzo(a)pyrene] results in decreased expression of CYP1B1 protein (PMID 18694800)
- Resveratrol inhibits the reaction [Benzo(a)pyrene results in increased expression of CYP1B1 mRNA] (PMID 30165701)
- SOD1 protein promotes the reaction [Benzo(a)pyrene results in increased expression of CYP1B1 mRNA] (PMID 19666105)
- SOD1 protein promotes the reaction [Benzo(a)pyrene results in increased expression of CYP1B1 protein] (PMID 19666105)
- [corannulene co-treated with Benzo(a)pyrene] results in increased expression of CYP7A1 mRNA (PMID 32417428)
- [Benzo(a)pyrene co-treated with benz(a)anthracene co-treated with benzo(b)fluoranthene co-treated with chrysene] results in increased expression of CYS1 mRNA (PMID 27858113)
- [Benzo(a)pyrene co-treated with benz(a)anthracene co-treated with benzo(b)fluoranthene co-treated with chrysene] results in increased expression of D5ERTD605E mRNA (PMID 27858113)
- [Benzo(a)pyrene co-treated with benz(a)anthracene co-treated with benzo(b)fluoranthene co-treated with chrysene] results in decreased expression of DARS1 mRNA (PMID 27858113)
- [Benzo(a)pyrene co-treated with benz(a)anthracene co-treated with benzo(b)fluoranthene co-treated with chrysene] results in increased expression of DBP mRNA (PMID 27858113)
- [corannulene co-treated with Benzo(a)pyrene] results in increased expression of DBP mRNA (PMID 32417428)
- [Benzo(a)pyrene co-treated with benz(a)anthracene co-treated with benzo(b)fluoranthene co-treated with chrysene] results in decreased expression of DCAF12L2 mRNA (PMID 27858113)
- [Benzo(a)pyrene co-treated with benz(a)anthracene co-treated with benzo(b)fluoranthene co-treated with chrysene] results in increased expression of DCAF4 mRNA (PMID 27858113)
- [Benzo(a)pyrene co-treated with benz(a)anthracene co-treated with benzo(b)fluoranthene co-treated with chrysene] results in decreased expression of DCC mRNA (PMID 27858113)
- [Benzo(a)pyrene co-treated with benz(a)anthracene co-treated with benzo(b)fluoranthene co-treated with chrysene] results in decreased expression of DCN mRNA (PMID 27858113)
- [Benzo(a)pyrene co-treated with benz(a)anthracene co-treated with benzo(b)fluoranthene co-treated with chrysene] results in increased expression of DDAH1 mRNA (PMID 27858113)
- [Benzo(a)pyrene co-treated with benz(a)anthracene co-treated with benzo(b)fluoranthene co-treated with chrysene] results in increased expression of DDC mRNA (PMID 27858113)
- [Benzo(a)pyrene co-treated with benz(a)anthracene co-treated with benzo(b)fluoranthene co-treated with chrysene] results in increased expression of DDIAS mRNA (PMID 27858113)
- [Benzo(a)pyrene co-treated with benz(a)anthracene co-treated with benzo(b)fluoranthene co-treated with chrysene] results in increased expression of DDIT4L mRNA (PMID 27858113)
- [Benzo(a)pyrene co-treated with benz(a)anthracene co-treated with benzo(b)fluoranthene co-treated with chrysene] results in decreased expression of DDX25 mRNA (PMID 27858113)
- [Benzo(a)pyrene co-treated with benz(a)anthracene co-treated with benzo(b)fluoranthene co-treated with chrysene] results in decreased expression of DDX5 mRNA (PMID 27858113)
- [corannulene co-treated with Benzo(a)pyrene] results in decreased expression of DERL3 mRNA (PMID 32417428)
- [Benzo(a)pyrene co-treated with benz(a)anthracene co-treated with benzo(b)fluoranthene co-treated with chrysene] results in increased expression of DGAT2 mRNA (PMID 27858113)
- [arsenite co-treated with Benzo(a)pyrene] results in decreased expression of DHRS3 mRNA (PMID 15894712)
- [Benzo(a)pyrene co-treated with benz(a)anthracene co-treated with benzo(b)fluoranthene co-treated with chrysene] results in decreased expression of DIAP1 mRNA (PMID 27858113)
- [Benzo(a)pyrene co-treated with benz(a)anthracene co-treated with benzo(b)fluoranthene co-treated with chrysene] results in decreased expression of DIDO1 mRNA (PMID 27858113)
- [Benzo(a)pyrene co-treated with benz(a)anthracene co-treated with benzo(b)fluoranthene co-treated with chrysene] results in increased expression of DIPK1B mRNA (PMID 27858113)
- [Benzo(a)pyrene co-treated with Dextran Sulfate] results in increased expression of DMPK mRNA (PMID 26271895)
- [corannulene co-treated with Benzo(a)pyrene] results in decreased expression of DNAI1 mRNA (PMID 32417428)
- [Benzo(a)pyrene co-treated with benz(a)anthracene co-treated with benzo(b)fluoranthene co-treated with chrysene] results in decreased expression of DNAJA1 mRNA (PMID 27858113)
- [arsenite co-treated with Benzo(a)pyrene] results in increased expression of DNAJB3 mRNA (PMID 15894712)
- [Benzo(a)pyrene co-treated with benz(a)anthracene co-treated with benzo(b)fluoranthene co-treated with chrysene] results in decreased expression of DNAJB4 mRNA (PMID 27858113)
- [corannulene co-treated with Benzo(a)pyrene] results in decreased expression of DNAJC12 mRNA (PMID 32417428)
- [Benzo(a)pyrene co-treated with benz(a)anthracene co-treated with benzo(b)fluoranthene co-treated with chrysene] results in increased expression of DNAJC8 mRNA (PMID 27858113)
- Aspirin inhibits the reaction [Benzo(a)pyrene results in increased expression of DNMT1 mRNA] (PMID 34979192)
- Aspirin inhibits the reaction [Benzo(a)pyrene results in increased expression of DNMT1 protein] (PMID 34979192)
- Aspirin inhibits the reaction [Benzo(a)pyrene results in increased expression of DNMT3A mRNA] (PMID 34979192)
- Aspirin inhibits the reaction [Benzo(a)pyrene results in increased expression of DNMT3A protein] (PMID 34979192)
- Aspirin inhibits the reaction [Benzo(a)pyrene results in increased expression of DNMT3B mRNA] (PMID 34979192)
- Aspirin inhibits the reaction [Benzo(a)pyrene results in increased expression of DNMT3B protein] (PMID 34979192)
- [arsenite co-treated with Benzo(a)pyrene] results in increased expression of DNMT3L mRNA (PMID 15894712)
- [Potassium Dichromate co-treated with potassium chromate(VI)] inhibits the reaction [Benzo(a)pyrene results in increased expression of DOK5 mRNA] (PMID 14625279)
- [Particulate Matter results in increased abundance of Benzo(a)pyrene] which results in decreased expression of DRD1 mRNA (PMID 38739786)
- [Benzo(a)pyrene co-treated with benz(a)anthracene co-treated with benzo(b)fluoranthene co-treated with chrysene] results in increased expression of DTL mRNA (PMID 27858113)
- [Benzo(a)pyrene co-treated with benz(a)anthracene co-treated with benzo(b)fluoranthene co-treated with chrysene] results in decreased expression of DTX4 mRNA (PMID 27858113)
- [Benzo(a)pyrene co-treated with benz(a)anthracene co-treated with benzo(b)fluoranthene co-treated with chrysene] results in decreased expression of DUBR mRNA (PMID 27858113)
- [Benzo(a)pyrene co-treated with benz(a)anthracene co-treated with benzo(b)fluoranthene co-treated with chrysene] results in decreased expression of DVL3 mRNA (PMID 27858113)
- [Benzo(a)pyrene co-treated with benz(a)anthracene co-treated with benzo(b)fluoranthene co-treated with chrysene] results in decreased expression of DZIP1 mRNA (PMID 27858113)
- [Benzo(a)pyrene co-treated with benz(a)anthracene co-treated with benzo(b)fluoranthene co-treated with chrysene] results in increased expression of ECM1 mRNA (PMID 27858113)
- [Benzo(a)pyrene co-treated with benz(a)anthracene co-treated with benzo(b)fluoranthene co-treated with chrysene] results in decreased expression of EDNRB mRNA (PMID 27858113)
- [Benzo(a)pyrene co-treated with Dextran Sulfate] results in decreased expression of EFNA1 mRNA (PMID 26271895)
- [Benzo(a)pyrene co-treated with benz(a)anthracene co-treated with benzo(b)fluoranthene co-treated with chrysene] results in decreased expression of EFNB1 mRNA (PMID 27858113)
- Benzo(a)pyrene inhibits the reaction [EGF protein binds to EGFR protein] (PMID 6309801)
- [Benzo(a)pyrene co-treated with benz(a)anthracene co-treated with benzo(b)fluoranthene co-treated with chrysene] results in decreased expression of EHBP1 mRNA (PMID 27858113)
- [Benzo(a)pyrene co-treated with benz(a)anthracene co-treated with benzo(b)fluoranthene co-treated with chrysene] results in increased expression of EHD1 mRNA (PMID 27858113)
- [Benzo(a)pyrene co-treated with benz(a)anthracene co-treated with benzo(b)fluoranthene co-treated with chrysene] results in increased expression of EHD4 mRNA (PMID 27858113)
- [Potassium Dichromate co-treated with potassium chromate(VI)] inhibits the reaction [Benzo(a)pyrene results in increased expression of EIF1B mRNA] (PMID 14625279)
- EIF2S1 protein mutant form inhibits the reaction [Benzo(a)pyrene results in increased phosphorylation of EIF2S1 protein] (PMID 30385349)
- [Benzo(a)pyrene co-treated with Dextran Sulfate] results in increased expression of EIF3A mRNA (PMID 26271895)
- [Potassium Dichromate co-treated with potassium chromate(VI)] inhibits the reaction [Benzo(a)pyrene results in increased expression of ELF3 mRNA] (PMID 14625279)
- [Benzo(a)pyrene co-treated with benz(a)anthracene co-treated with benzo(b)fluoranthene co-treated with chrysene] results in increased expression of EMCN mRNA (PMID 27858113)
- [Benzo(a)pyrene co-treated with benz(a)anthracene co-treated with benzo(b)fluoranthene co-treated with chrysene] results in increased expression of EML1 mRNA (PMID 27858113)
- Capsaicin inhibits the reaction [Benzo(a)pyrene results in increased expression of ENO2 protein] (PMID 19449198)
- Diosmin inhibits the reaction [Benzo(a)pyrene results in increased expression of ENO2 protein] (PMID 35920545)
- Aspirin inhibits the reaction [Benzo(a)pyrene results in increased expression of ENTPD4 mRNA] (PMID 37364758)
- [Benzo(a)pyrene co-treated with Dextran Sulfate] results in decreased expression of ENTPD5 mRNA (PMID 26271895)
- [Potassium Dichromate co-treated with potassium chromate(VI)] inhibits the reaction [Benzo(a)pyrene results in increased expression of ENTPD5 mRNA] (PMID 14625279)
- [Benzo(a)pyrene co-treated with benz(a)anthracene co-treated with benzo(b)fluoranthene co-treated with chrysene] results in decreased expression of EPB41 mRNA (PMID 27858113)
- [Benzo(a)pyrene co-treated with benz(a)anthracene co-treated with benzo(b)fluoranthene co-treated with chrysene] results in increased expression of EPHA1 mRNA (PMID 27858113)
- [Benzo(a)pyrene co-treated with benz(a)anthracene co-treated with benzo(b)fluoranthene co-treated with chrysene] results in increased expression of EPHX1 mRNA (PMID 27858113)
- POR protein affects the reaction [Benzo(a)pyrene results in increased expression of EPHX1 protein] (PMID 22759596)
- [Benzo(a)pyrene co-treated with benz(a)anthracene co-treated with benzo(b)fluoranthene co-treated with chrysene] results in increased expression of EPOR mRNA (PMID 27858113)
- Folic Acid inhibits the reaction [Benzo(a)pyrene results in decreased expression of ERCC1 mRNA] (PMID 30020114)
- [Potassium Dichromate co-treated with potassium chromate(VI)] inhibits the reaction [Benzo(a)pyrene results in increased expression of ERCC5 mRNA] (PMID 14625279)
- [arsenite co-treated with Benzo(a)pyrene] results in increased expression of EREG mRNA (PMID 15894712)
- [Benzo(a)pyrene co-treated with benz(a)anthracene co-treated with benzo(b)fluoranthene co-treated with chrysene] results in decreased expression of ERMN mRNA (PMID 27858113)
- [arsenite co-treated with Benzo(a)pyrene] results in increased expression of ESD mRNA (PMID 15894712)
- [Potassium Dichromate co-treated with potassium chromate(VI)] inhibits the reaction [Benzo(a)pyrene results in increased expression of ESD mRNA] (PMID 14625279)
- Benzo(a)pyrene inhibits the reaction [NR2E3 protein binds to ESR1 promoter] (PMID 26149760)
- Benzo(a)pyrene promotes the reaction [KDM1A protein binds to ESR1 promoter] (PMID 26149760)
- [Benzo(a)pyrene co-treated with benz(a)anthracene co-treated with benzo(b)fluoranthene co-treated with chrysene] results in increased expression of EXOC4 mRNA (PMID 27858113)
- [Benzo(a)pyrene co-treated with Dextran Sulfate] results in increased expression of FABP4 mRNA (PMID 26271895)
- [Benzo(a)pyrene co-treated with benz(a)anthracene co-treated with benzo(b)fluoranthene co-treated with chrysene] results in increased expression of FAM107A mRNA (PMID 27858113)
- [Benzo(a)pyrene co-treated with benz(a)anthracene co-treated with benzo(b)fluoranthene co-treated with chrysene] results in decreased expression of FAM110D mRNA (PMID 27858113)
- [Benzo(a)pyrene co-treated with benz(a)anthracene co-treated with benzo(b)fluoranthene co-treated with chrysene] results in decreased expression of FAM133B mRNA (PMID 27858113)
- [Benzo(a)pyrene co-treated with benz(a)anthracene co-treated with benzo(b)fluoranthene co-treated with chrysene] results in decreased expression of FAM13C mRNA (PMID 27858113)
- [Benzo(a)pyrene co-treated with benz(a)anthracene co-treated with benzo(b)fluoranthene co-treated with chrysene] results in decreased expression of FAM20B mRNA (PMID 27858113)
- [Benzo(a)pyrene co-treated with benz(a)anthracene co-treated with benzo(b)fluoranthene co-treated with chrysene] results in decreased expression of FARP1 mRNA (PMID 27858113)
- Benzo(a)pyrene affects the reaction [GCLM gene mutant form results in decreased expression of FASN mRNA] (PMID 24291350)
- [Benzo(a)pyrene co-treated with benz(a)anthracene co-treated with benzo(b)fluoranthene co-treated with chrysene] results in decreased expression of FASTK mRNA (PMID 27858113)
- [Benzo(a)pyrene co-treated with benz(a)anthracene co-treated with benzo(b)fluoranthene co-treated with chrysene] results in increased expression of FCER2A mRNA (PMID 27858113)
- [corannulene co-treated with Benzo(a)pyrene] results in decreased expression of FGF21 mRNA (PMID 32417428)
- [Benzo(a)pyrene co-treated with benz(a)anthracene co-treated with benzo(b)fluoranthene co-treated with chrysene] results in decreased expression of FGFR1OP2 mRNA (PMID 27858113)
- [Benzo(a)pyrene co-treated with benz(a)anthracene co-treated with benzo(b)fluoranthene co-treated with chrysene] results in decreased expression of FIBIN mRNA (PMID 27858113)
- [Benzo(a)pyrene co-treated with benz(a)anthracene co-treated with benzo(b)fluoranthene co-treated with chrysene] results in increased expression of FIG4 mRNA (PMID 27858113)
- [Benzo(a)pyrene co-treated with benz(a)anthracene co-treated with benzo(b)fluoranthene co-treated with chrysene] results in increased expression of FIGNL1 mRNA (PMID 27858113)
- [Benzo(a)pyrene co-treated with benz(a)anthracene co-treated with benzo(b)fluoranthene co-treated with chrysene] results in decreased expression of FKBP1A mRNA (PMID 27858113)
- [Benzo(a)pyrene co-treated with benz(a)anthracene co-treated with benzo(b)fluoranthene co-treated with chrysene] results in decreased expression of FLII mRNA (PMID 27858113)
- [Benzo(a)pyrene co-treated with benz(a)anthracene co-treated with benzo(b)fluoranthene co-treated with chrysene] results in decreased expression of FMO1 mRNA (PMID 27858113)
- Benzo(a)pyrene promotes the reaction [TRP53 protein binds to FMO3 5' UTR] (PMID 20570689)
- [Benzo(a)pyrene co-treated with benz(a)anthracene co-treated with benzo(b)fluoranthene co-treated with chrysene] results in decreased expression of FMR1 mRNA (PMID 27858113)
- [Benzo(a)pyrene co-treated with benz(a)anthracene co-treated with benzo(b)fluoranthene co-treated with chrysene] results in decreased expression of FNDC1 mRNA (PMID 27858113)
- [Benzo(a)pyrene co-treated with benz(a)anthracene co-treated with benzo(b)fluoranthene co-treated with chrysene] results in increased expression of FOXF1 mRNA (PMID 27858113)
- Cancer Vaccines inhibits the reaction [Benzo(a)pyrene results in increased expression of FOXP3 mRNA] (PMID 34437932)
- Cisplatin inhibits the reaction [Benzo(a)pyrene results in increased expression of FOXP3 mRNA] (PMID 34437932)
- [Benzo(a)pyrene co-treated with benz(a)anthracene co-treated with benzo(b)fluoranthene co-treated with chrysene] results in decreased expression of FOXS1 mRNA (PMID 27858113)
- [Benzo(a)pyrene co-treated with benz(a)anthracene co-treated with benzo(b)fluoranthene co-treated with chrysene] results in decreased expression of FRG1 mRNA (PMID 27858113)
- [Benzo(a)pyrene co-treated with benz(a)anthracene co-treated with benzo(b)fluoranthene co-treated with chrysene] results in decreased expression of FRMD4B mRNA (PMID 27858113)
- [Benzo(a)pyrene co-treated with benz(a)anthracene co-treated with benzo(b)fluoranthene co-treated with chrysene] results in decreased expression of FSCN3 mRNA (PMID 27858113)
- [arsenite co-treated with Benzo(a)pyrene] results in decreased expression of FST mRNA (PMID 15894712)
- [arsenite co-treated with Benzo(a)pyrene] results in decreased expression of FZD1 mRNA (PMID 15894712)
- [Potassium Dichromate co-treated with potassium chromate(VI)] inhibits the reaction [Benzo(a)pyrene results in increased expression of G6PDX mRNA] (PMID 14625279)
- [Benzo(a)pyrene co-treated with benz(a)anthracene co-treated with benzo(b)fluoranthene co-treated with chrysene] results in decreased expression of GAB3 mRNA (PMID 27858113)
- [Benzo(a)pyrene co-treated with benz(a)anthracene co-treated with benzo(b)fluoranthene co-treated with chrysene] results in increased expression of GAS6 mRNA (PMID 27858113)
- [Benzo(a)pyrene co-treated with benz(a)anthracene co-treated with benzo(b)fluoranthene co-treated with chrysene] results in increased expression of GASK1B mRNA (PMID 27858113)
- [Benzo(a)pyrene co-treated with benz(a)anthracene co-treated with benzo(b)fluoranthene co-treated with chrysene] results in decreased expression of GATA2 mRNA (PMID 27858113)
- [Benzo(a)pyrene co-treated with Dextran Sulfate] results in increased expression of GATA2 mRNA (PMID 26271895)
- [Dietary Fats co-treated with Benzo(a)pyrene] results in decreased expression of GCG mRNA (PMID 20412841)
- [Dietary Fats co-treated with Benzo(a)pyrene] results in decreased expression of GCG protein (PMID 20412841)
- [Benzo(a)pyrene co-treated with benz(a)anthracene co-treated with benzo(b)fluoranthene co-treated with chrysene] results in increased expression of GCGR mRNA (PMID 27858113)
- [arsenite co-treated with Benzo(a)pyrene] results in increased expression of GCLC mRNA (PMID 15894712)
- [chromium hexavalent ion co-treated with Benzo(a)pyrene] affects the expression of GCLC mRNA (PMID 25820237)
- [chromium hexavalent ion co-treated with Benzo(a)pyrene] results in increased expression of GCLC protein (PMID 25820237)
- GCLM gene mutant form promotes the reaction [Benzo(a)pyrene results in increased expression of GCLC mRNA] (PMID 24291350)
- [Potassium Dichromate co-treated with potassium chromate(VI)] inhibits the reaction [Benzo(a)pyrene results in increased expression of GCLC mRNA] (PMID 14625279)
- [arsenite co-treated with Benzo(a)pyrene] results in increased expression of GCLM mRNA (PMID 15894712)
- Benzo(a)pyrene affects the reaction [GCLM gene mutant form results in decreased expression of SREBF1 mRNA] (PMID 24291350)
- Benzo(a)pyrene inhibits the reaction [GCLM gene mutant form results in increased expression of SOD2 mRNA] (PMID 24291350)
- [chromium hexavalent ion co-treated with Benzo(a)pyrene] affects the expression of GCLM mRNA (PMID 25820237)
- [GCLM gene mutant form results in decreased abundance of Glutathione] which results in decreased susceptibility to Benzo(a)pyrene (PMID 24107266)
- GCLM gene mutant form results in decreased susceptibility to Benzo(a)pyrene (PMID 24291350)
- GCLM gene mutant form results in increased susceptibility to Benzo(a)pyrene (PMID 23135907, 28279692)
- GCLM protein affects the susceptibility to Benzo(a)pyrene (PMID 22253057)
- [Benzo(a)pyrene co-treated with benz(a)anthracene co-treated with benzo(b)fluoranthene co-treated with chrysene] results in decreased expression of GCM1 mRNA (PMID 27858113)
- [Benzo(a)pyrene co-treated with benz(a)anthracene co-treated with benzo(b)fluoranthene co-treated with chrysene] results in increased expression of GDF15 mRNA (PMID 27858113)
- Aspirin inhibits the reaction [Benzo(a)pyrene results in decreased expression of GDNF protein] (PMID 37364758)
- [Benzo(a)pyrene co-treated with benz(a)anthracene co-treated with benzo(b)fluoranthene co-treated with chrysene] results in decreased expression of GFRA4 mRNA (PMID 27858113)
- Quercetin inhibits the reaction [Benzo(a)pyrene results in increased activity of GGT1 protein] (PMID 18057710)
- thymoquinone inhibits the reaction [Benzo(a)pyrene results in increased activity of GGT1 protein] (PMID 36193556)
- [1-methylanthracene co-treated with fluoranthene co-treated with Benzo(a)pyrene] results in decreased expression of GJA1 mRNA (PMID 29170806)
- [1-methylanthracene co-treated with fluoranthene co-treated with Benzo(a)pyrene] results in decreased expression of GJA1 protein (PMID 29170806)
- GJA1 protein affects the susceptibility to Benzo(a)pyrene (PMID 19874837)
- [Benzo(a)pyrene co-treated with benz(a)anthracene co-treated with benzo(b)fluoranthene co-treated with chrysene] results in decreased expression of GJB1 mRNA (PMID 27858113)
- [Benzo(a)pyrene co-treated with benz(a)anthracene co-treated with benzo(b)fluoranthene co-treated with chrysene] results in increased expression of GLIS2 mRNA (PMID 27858113)
- [Benzo(a)pyrene co-treated with benz(a)anthracene co-treated with benzo(b)fluoranthene co-treated with chrysene] results in increased expression of GMNN mRNA (PMID 27858113)
- [arsenite co-treated with Benzo(a)pyrene] results in increased expression of GPC1 mRNA (PMID 15894712)
- [Benzo(a)pyrene co-treated with benz(a)anthracene co-treated with benzo(b)fluoranthene co-treated with chrysene] results in decreased expression of GPIHBP1 mRNA (PMID 27858113)
- [Benzo(a)pyrene co-treated with benz(a)anthracene co-treated with benzo(b)fluoranthene co-treated with chrysene] results in increased expression of GPR4 mRNA (PMID 27858113)
- [Benzo(a)pyrene co-treated with benz(a)anthracene co-treated with benzo(b)fluoranthene co-treated with chrysene] results in decreased expression of GPRIN3 mRNA (PMID 27858113)
- Benzo(a)pyrene promotes the reaction [Dietary Fats results in increased activity of GPT protein] (PMID 31730885)
- pinocembrin inhibits the reaction [Benzo(a)pyrene results in increased activity of GPT protein] (PMID 33393179)
- Benzo(a)pyrene results in decreased expression of and results in decreased activity of GPX1 protein (PMID 35920545)
- [chromium hexavalent ion co-treated with Benzo(a)pyrene] affects the expression of GPX1 mRNA (PMID 25820237)
- Diosmin inhibits the reaction [Benzo(a)pyrene results in decreased expression of and results in decreased activity of GPX1 protein] (PMID 35920545)
- thymoquinone inhibits the reaction [Benzo(a)pyrene results in decreased activity of GPX1 protein] (PMID 36193556)
- [lipopolysaccharide, E coli O55-B5 co-treated with Benzo(a)pyrene] affects the expression of GPX3 mRNA (PMID 28987381)
- [chromium hexavalent ion co-treated with Benzo(a)pyrene] affects the expression of GPX4 mRNA (PMID 25820237)
- [Benzo(a)pyrene co-treated with benz(a)anthracene co-treated with benzo(b)fluoranthene co-treated with chrysene] results in decreased expression of GRB10 mRNA (PMID 27858113)
- [Benzo(a)pyrene co-treated with benz(a)anthracene co-treated with benzo(b)fluoranthene co-treated with chrysene] results in increased expression of GREB1 mRNA (PMID 27858113)
- [Benzo(a)pyrene co-treated with benz(a)anthracene co-treated with benzo(b)fluoranthene co-treated with chrysene] results in decreased expression of GRIFIN mRNA (PMID 27858113)
- POR protein affects the reaction [Benzo(a)pyrene results in increased expression of GRIN2A protein] (PMID 21987461)
- [Benzo(a)pyrene co-treated with benz(a)anthracene co-treated with benzo(b)fluoranthene co-treated with chrysene] results in decreased expression of GRP mRNA (PMID 27858113)
- Capsaicin inhibits the reaction [Benzo(a)pyrene results in decreased activity of GSR protein] (PMID 18338764)
- Capsaicin inhibits the reaction [Benzo(a)pyrene results in decreased expression of GSR] (PMID 18023135)
- [Curcumin co-treated with Resveratrol] inhibits the reaction [Benzo(a)pyrene results in decreased activity of GSR protein] (PMID 25632966)
- Diosmin inhibits the reaction [Benzo(a)pyrene results in decreased expression of GSR protein] (PMID 32061149)
- hesperetin inhibits the reaction [Benzo(a)pyrene results in decreased activity of GSR protein] (PMID 26546711)
- limonin inhibits the reaction [Benzo(a)pyrene results in decreased activity of GSR protein] (PMID 31702096)
- mangiferin inhibits the reaction [Benzo(a)pyrene results in decreased activity of GSR protein] (PMID 18816296)
- Phytol inhibits the reaction [Benzo(a)pyrene results in increased expression of GSR protein] (PMID 30520250)
- Plant Extracts inhibits the reaction [Benzo(a)pyrene results in decreased activity of GSR protein] (PMID 28032951)
- Quercetin inhibits the reaction [Benzo(a)pyrene results in decreased activity of GSR protein] (PMID 18057710)
- [lipopolysaccharide, E coli O55-B5 co-treated with Benzo(a)pyrene] affects the expression of GSS mRNA (PMID 28987381)
- [Potassium Dichromate co-treated with potassium chromate(VI)] inhibits the reaction [Benzo(a)pyrene results in increased expression of GSTA mRNA] (PMID 14625279)
